A KEGG ortholog group

Pathways
  Plant-pathogen interaction (map04626)

Name of this ortholog: pathogen-induced protein kinase
KEGG ortholog K18873
Symbol: PIK1

References
  Kim NH et al. Pepper suppressor of the G2 allele of skp1 interacts with the receptor-like cytoplasmic kinase1 and type III effector AvrBsT and promotes the hypersensitive cell death response in a phosphorylation-dependent manner. Plant Physiol 165:76-91 (2014) PMID:24686111
